(pyruvoyl)adenylate (cpd46352) in ModelSEED biochemistry

formula C13H15N5O9P, charge -1, mass 416.263; SMILES CC(=O)C(=O)OP(=O)([O-])OC[C@H]1O[C@@H](n2cnc3c(N)ncnc32)[C@H](O)[C@@H]1O; InChIKey UAENEHOKJIJUIV-WOUKDFQISA-M

MetaCyc CPD-25321

Consumed in:
- (pyruvoyl)adenylate + a holo-[pyruvoyl-carrier protein] <=> AMP + H+ + a pyruvoyl-[pyruvoyl-carrier protein] (rxn57367)
- PPi + (pyruvoyl)adenylate => ATP + Pyruvate + H+ (rxn60097)